kanosamine biosynthesis I

Organisms with evidence: Amycolatopsis mediterranei, Bacillus pumilus
Source: MetaCyc
The source copy stores no step order; order and directions below are inferred from shared metabolites.

Identifier: PWY-5978
Pathway class: Kanosamine Biosynthesis
Part of: superpathway of rifamycin B biosynthesis
Expected taxonomic range: Bacteria
Key reactions: UDP-3-dehydro-D-glucose transaminase; UDP-alpha-D-glucose 3-dehydrogenase
References: PMID 12207505, 7429991, 15700959, 21081954, 3569498, 12207504, 19098220, 15313224, 8702302, 5708625, 23586652, 11278540

Summary:
General Background

Kanosamine (3-amino-3-deoxy-D-glucose) is an antibiotic produced as an end product by Bacillus cereus [PMID 8702302] and other bacteria [PMID 3569498, 7429991]. UDP-α-D-kanosamine is a proposed intermediate in kanamycin A biosynthesis in Streptomyces kanamyceticus [PMID 15313224] (see kanamycin biosynthesis). Kanosamine and UDP-α-D-kanosamine are also proposed intermediates in the biosynthesis of 3-amino-5-hydroxybenzoate (AHBA) [PMID 12207505] (see pathway 3-amino-5-hydroxybenzoate biosynthesis) which is a precursor of the ansamycin and mitomycin classes of antibiotics (in [PMID 11278540]) (see pathway rifamycin B biosynthesis).

Early work using Bacillus pumilus (previously known as Bacillus aminoglucosidicus) provided experimental evidence for the biosynthesis of kanosamine via UDP-α-D-glucose, although the genes involved were not identified [PMID 5708625]. Subsequent work using Amycolatopsis mediterranei provided further evidence for the UDP-α-D-glucose pathway (this pathway). It has also been proposed that the kab genes of Bacillus cereus are involved in kanosamine biosynthesis, although the pathway was not determined [PMID 19098220]. More recently, an alternate route for the biosynthesis of kanosamine has been described in Bacillus subtilis subtilis 168, in which kanosamine is derived from D-glucopyranose 6-phosphate rather than UDP-α-D-glucose [PMID 23586652] (see pathway kanosamine biosynthesis II).

About This Pathway

This is a proposed pathway for kanosamine biosynthesis in Amycolatopsis mediterranei [PMID 12207504, 12207505]. Evidence suggests that kanosamine is the source of the nitrogen atom in the 3-amino-5-hydroxybenzoate biosynthetic pathway (aminoshikimate pathway) [PMID 12207504, 12207505] as indicated in the pathway link. This is in contrast to the original proposal that the nitrogen atom was derived from transamination of D-erythrose 4-phosphate to 1-deoxy-1-imino-D-erythrose 4-phosphate by L-glutamine [Kim96h]. Preliminary studies using recombinant enzymes coexpressed in Escherichia coli suggested that the products of genes rifK and rifL may form a complex, jointly converting UDP-α-D-glucose to UDP-α-D-kanosamine through a UDP-3-dehydro-α-D-glucose intermediate (see comment listed as reference 25 in [PMID 12207505]). These reactions produce NADH and use L-glutamine as a nitrogen source for kanosamine [PMID 12207505]. The product of gene rifM has been predicted to encode a UDP-kanosamine phosphatase that catalyzes the conversion of UDP-α-D-kanosamine to kanosamine. This gene product and that of rifL have been shown to be essential for 3-amino-5-hydroxybenzoate biosynthesis [PMID 11278540]. Reviewed in [PMID 21081954].

Reactions in order:
1. UDP-α-D-glucose + NAD+ => H+ + UDP-3-dehydro-α-D-glucose + NADH (EC 1.1.1.M53; RXN-9578)
   enzyme: UDP-α-D-glucose 3-dehydrogenase [Amycolatopsis mediterranei], encoded by rifL (RAM_03210)
2. UDP-3-dehydro-α-D-glucose + L-glutamine <=> UDP-α-D-kanosamine + 2-oxoglutaramate (EC 2.6.1.M10; RXN-9579)
   enzyme: UDP-3-dehydro-D-glucose transaminase [Amycolatopsis mediterranei], encoded by rifK (RAM_03205)
3. UDP-α-D-kanosamine + H2O => H+ + kanosamine + UDP (EC 3.1.4.M4; RXN-9580)
   enzyme: UDP-α-D-kanosamine hydrolase [Amycolatopsis mediterranei], encoded by rifM (O52553)

Genes (3): rifL, rifK, rifM
